Caption: Mechanisms of Nrf2/KEAP1 pathway regulated by phytochemicals. Phytochemicals induce nuclear translocation of Nrf2, which then binds to the ARE in the nucleus, leading to the expression of siperoxide dismutase (SOD), catalase, glutathione peroxidase (GPx), glytathione (GSH), heme oxygenase-1 (HO-1), and NAD(P)H quinone oxidoreductase 1 (NQO1). This pathway plays an important role in cancer chemoprevention by regulating detoxification, antioxidants, anti-inflammation, and other metabolisms in normal cells. Conversely, phytochemicals induce apoptosis in cancer cells through regulation of the Nrf2/KEAP1 pathway.
Paper: Role of Oxidative Stress and Nrf2/KEAP1 Signaling in Colorectal Cancer: Mechanisms and Therapeutic Perspectives with Phytochemicals. Da-Young Lee, et al. Antioxidants (Basel). 2021 May;10(5):743. PMC8151932, F6
Pathway figure: Oxidative Stress and Nrf2/KEAP1 Signaling in Colorectal Cancer: Mechanisms and Therapeutic Perspectives with Phytochemicals
